superpathway of polyamine biosynthesis II

Source: MetaCyc pathway diagram

Identifier: POLYAMINSYN3-PWY

Processes:
1. arg + H+ <=> CO2 + agmatine
   catalysed by: SpeA; ADC; SpeA (needs or is activated by PLP [outer membrane-bounded periplasmic space], Mg2+ [outer membrane-bounded periplasmic space]) (inhibited by putrescine [outer membrane-bounded periplasmic space], (E)-α-monofluoromethyldehydroarginine [outer membrane-bounded periplasmic space], α-difluoromethylarginine [outer membrane-bounded periplasmic space], α -ethynylagmatine [outer membrane-bounded periplasmic space], α-monofluoromethylarginine [outer membrane-bounded periplasmic space], spermidine [outer membrane-bounded periplasmic space], α -allenylagmatine [outer membrane-bounded periplasmic space], α-monofluoromethylagmatine [outer membrane-bounded periplasmic space]); arginine decarboxylase; AdiA (needs or is activated by PLP) (inhibited by spermidine, L-ornithine, a ureido compound, a guanido compound, lys); pyruvoyl-dependent arginine decarboxylase (arginine decarboxylase proenzyme cleavage product β subunit, arginine decarboxylase proenzyme cleavage product α subunit)
2. H2O + agmatine => N-carbamoylputrescine + ammonium
   catalysed by: agmatine iminohydrolase; AguA (inhibited by p-chloromercuribenzoate, Hg2+, iodoacetamide); agmatine deaminase
3. H2O + 2 H+ + N-carbamoylputrescine => putrescine + CO2 + ammonium
   catalysed by: N-carbamoylputrescine amidohydrolase; AguB (inhibited by p-chloromercuribenzoate, iodoacetamide, Hg2+); At2g27450
4. L-ornithine + H+ => CO2 + putrescine
   catalysed by: ornithine decarboxylase; SpeF (needs or is activated by pppGpp, GDP, GTP, ppGpp, PLP); SpeC (inhibited by difluoromethylornithine); SpeC (needs or is activated by PLP, GTP) (inhibited by ppGpp, monofluoromethylornithine, L-threonine 3-O-phosphate, putrescine, 3-phospho-L-serine, antizyme, spermidine, O-phospho-L-tyrosine, monofluoromethylputrescine); Odc
5. H+ + SAM => CO2 + dAdoMet
   catalysed by: S-adenosylmethionine decarboxylase; S-adenosylmethionine decarboxylase (S-adenosylmethionine decarboxylase, α chain, S-adenosylmethionine decarboxylase, β chain) (needs or is activated by putrescine) (inhibited by dAdoMet, semicarbazide, methylglyoxalbis(guanylhydrazone), brocresine); b0120 (SpeDβ, SpeDα) (needs or is activated by Co2+, Ca2+, Fe2+, Fe3+, Al3+, pyruvate, Mg2+, Mn2+, Li+) (inhibited by borohydride, cyanoborohydride, phenylhydrazine, Zn2+, 9-[6(RS)-C-carboxamido-5,6,7-trideoxy-β-D-ribo-octofuranosyl]-9H-purin-6-amine, 9-[6(RS)-8-diamino-5,6,7,8-tetradeoxy-β-D-ribo-octofuranosyl]-9H-purin-6-amine, 5'-[(3-aminopropyl)-amino]-5'-deoxyadenosine, methylglyoxalbis(guanylhydrazone), 5'-(aminoiminomethyl)amino-5'-deoxyadenosine, 5'-(dimethylsulfonio)-5'-deoxyadenosine, 5'-[(3-aminopropyl)methylamino]-5'-deoxyadenosine, dAdoMet, 9-[6(S),9-diamino-5,6,7,8,9-pentadeoxy-β-D-ribo-nonafuranosyl]-9H-purin-6-amine, spermidine, ethylglyoxalbis(guanylhydrazone)); SpeD
6. dAdoMet + putrescine <=> S-methyl-5'-thioadenosine + H+ + spermidine
   catalysed by: spermidine synthase; SpeE; SpeE (inhibited by S-adenosyl-1,8-diamino-3-thiooctane, dicyclohexylamine, p-hydroxymercuribenzoate, N-ethylmaleimide, spermidine)
7. spermidine + dAdoMet => S-methyl-5'-thioadenosine + H+ + spermine
   catalysed by: spermine synthase (inhibited by putrescine, S-methyl-5'-thioadenosine, p-chloromercuribenzoate, N-ethylmaleimide, spermine); spermine synthase
